# secreted
Organism: Homo sapiens
Source: CellPhoneDB, flag

Members (549):
ADCYAP1, ADGRE5, ADIPOQ, ADM, ADM2, AGRN, AGRP, AGT, ALB, ALCAM, AMH, ANGPT1, ANGPT2, ANGPT4, ANXA1, APELA, APLN, APOA1, APOA2, APOB, APOE, AREG, ARTN, ASIP, AVP, B2M, BDNF, BMP10, BMP15, BMP2, BMP4, BMP5, BMP6, BMP7, BMP8A, BTC, C1QL1, C1QL2, C1QL3, C1QL4, C3, C4A, C5, CALCA, CALCB, CBLN1, CCK, CCL1, CCL11, CCL13
CCL14, CCL15, CCL16, CCL17, CCL18, CCL19, CCL2, CCL20, CCL21, CCL22, CCL23, CCL24, CCL25, CCL26, CCL27, CCL28, CCL3, CCL3L1, CCL4, CCL5, CCL7, CCL8, CD200R1, CD209, CD40, CD40LG, CD55, CD6, CD70, CD8A, CD8B, CEACAM1, CEL, CER1, CFC1, CGA, CGB1, CGB2, CGB7, CGB8, CHL1, CLCF1, CLEC4M, CLU, CNTF, COL10A1, COL11A1, COL11A2, COL12A1, COL14A1
COL15A1, COL16A1, COL17A1, COL18A1, COL19A1, COL1A1, COL1A2, COL20A1, COL21A1, COL22A1, COL24A1, COL26A1, COL27A1, COL28A1, COL2A1, COL3A1, COL4A1, COL4A2, COL4A3, COL4A4, COL4A5, COL4A6, COL5A1, COL5A2, COL5A3, COL6A1, COL6A2, COL6A3, COL6A5, COL6A6, COL7A1, COL8A1, COL8A2, COL9A1, COL9A2, COL9A3, CORT, CRH, CRLF2, CSF1, CSF2, CSF2RA, CSF3, CSF3R, CTSG, CX3CL1, CXCL1, CXCL10, CXCL11, CXCL12
CXCL13, CXCL14, CXCL16, CXCL2, CXCL3, CXCL5, CXCL6, CXCL8, CXCL9, DAG1, DBH, DHH, DKK1, DKK2, DPP4, DSCAM, EBI3, EDN1, EDN2, EDN3, EFNA1, EFNA4, EGF, EGFR, EPGN, EPHA3, EPHB6, EPO, EPOR, ERBB3, EREG, ERVH48-1, F10, F2, FAS, FASLG, FBN1, FCER2, FGA, FGB, FGF1, FGF10, FGF17, FGF19, FGF2, FGF20, FGF21, FGF22, FGF23, FGF3
FGF4, FGF5, FGF6, FGF7, FGF8, FGF9, FGFR2, FGFR3, FGFR4, FGG, FGL1, FLT1, FLT3LG, FLT4, FN1, FRZB, FSHB, GAL, GALP, GAS6, GAST, GCG, GDF1, GDF10, GDF11, GDF2, GDF3, GDF5, GDF6, GDF7, GDF9, GDNF, GFRA4, GH1, GH2, GHR, GHRH, GHRL, GIP, GNRH1, GNRH2, GPC3, GPHA2, GPHB5, GPR15LG, GRP, HBEGF, HCRT, HGF, HHIP
IAPP, ICAM4, ICOS, IFNA10, IFNA14, IFNA16, IFNA17, IFNA2, IFNA21, IFNA4, IFNA5, IFNA6, IFNA7, IFNA8, IFNAR2, IFNB1, IFNE, IFNG, IFNK, IFNL1, IFNL2, IFNL3, IFNW1, IGF1, IGF2, IGFBP3, IGFL1, IGFL2, IGFL3, IHH, IL10, IL11, IL12A, IL12B, IL13, IL15, IL15RA, IL17A, IL17C, IL17F, IL17RA, IL17RB, IL17RE, IL18, IL19, IL1A, IL1B, IL1F10, IL1R1, IL1R2
IL1RAP, IL1RL1, IL1RN, IL2, IL20, IL21, IL22, IL23A, IL24, IL25, IL26, IL27, IL3, IL33, IL34, IL36A, IL36B, IL36G, IL36RN, IL37, IL4, IL4R, IL5, IL6, IL6R, IL6ST, IL7, IL7R, IL9, IL9R, INHA, INHBA, INHBB, INHBC, INHBE, INS, INSL3, INSL5, JAM3, KDR, KISS1, KITLG, KL, KNG1, LAMA2, LAMA3, LAMC1, LCN2, LEFTY1, LEFTY2
LEP, LEPR, LGALS3, LGALS9, LHB, LIF, LIFR, LILRB1, LRP8, LTA, MDK, MLN, MMP2, MST1, MSTN, MT-RNR2, NCAM1, NDP, NECTIN1, NECTIN4, NELL2, NGF, NMB, NMS, NMU, NODAL, NPB, NPFF, NPPA, NPS, NPW, NPY, NRCAM, NRG1, NRG2, NRG3, NRG4, NRP1, NRP2, NRTN, NTF3, NTF4, NTN1, NTN4, NTS, OLR1, OMD, OSM, OXT, PDCD1LG2
PDGFA, PDGFB, PDGFC, PDGFD, PDYN, PENK, PF4, PGF, PI16, PIGR, PILRA, PLA2G2A, PLAU, PLAUR, PLG, PLXNB1, PMCH, PNOC, POMC, PPBP, PPIA, PPY, PRL, PRLH, PRLR, PROC, PROK1, PROK2, PSAP, PSPN, PTGDS, PTH, PTH2, PTHLH, PTN, PTPRZ1, PVR, PYY, QRFP, RAET1E, RAET1G, RARRES2, RBP4, RELN, REN, RLN1, RLN2, RLN3, RNASET2, RSPO1
RSPO2, RSPO3, RSPO4, SAA1, SCT, SDC1, SDC2, SEMA3A, SEMA3C, SEMA3E, SEMA3F, SFRP1, SFRP2, SFRP4, SFRP5, SFTPD, SHH, SIGLEC1, SIGLEC10, SLIT1, SLIT2, SORL1, SOSTDC1, SPP1, SPX, SST, TAC1, TAC3, TAFA1, TAFA4, TAFA5, TEK, TF, TFRC, TG, TGFA, TGFB1, TGFB2, TGFB3, TGFBR3, TGM2, THPO, TNC, TNF, TNFRSF11B, TNFRSF18, TNFRSF1A, TNFRSF1B, TNFRSF25, TNFRSF6B
TNFSF10, TNFSF11, TNFSF12, TNFSF13, TNFSF13B, TNFSF14, TNFSF15, TNFSF18, TNFSF9, TREM2, TRH, TSHB, TSLP, TULP1, UCN, UCN2, UCN3, ULBP2, UTS2, UTS2B, VASN, VEGFA, VEGFB, VEGFC, VEGFD, VIP, VTN, VWF, WIF1, WNT1, WNT10A, WNT11, WNT16, WNT2, WNT2B, WNT3, WNT3A, WNT4, WNT5A, WNT5B, WNT6, WNT7A, WNT7B, WNT8A, WNT8B, WNT9A, WNT9B, XCL1, XCL2